tin mesoporphyrin
organism not stated, Comparative Toxicogenomics Database, MeSH C055421

Tin mesoporphyrin results in decreased activity of protein:
- HMOX1 (PMID 15816862)
